Salmonella enterica serotype O:8 O antigen biosynthesis

Organisms with evidence: Salmonella enterica subsp. enterica serovar Typhimurium, Sinorhizobium meliloti 1021
Source: MetaCyc
The source copy stores no step order; order and directions below are inferred from shared metabolites.

Identifier: PWY-8193
Synonyms: group C2 Salmonella O antigen biosynthesis
Pathway class: O-Antigen Biosynthesis
Expected taxonomic range: Bacteria

Reaction steps:
1. UDP-α-D-galactose + di-trans,octa-cis-undecaprenyl phosphate => α-D-galactosyl-diphosphoundecaprenol + UMP (EC 2.7.8.6; 2.7.8.6-RXN)
   enzyme: undecaprenyl-phosphate galactose phosphotransferase [Salmonella enterica], encoded by rfbP (STM2082)
   enzyme: undecaprenyl-phosphate galactose phosphotransferase [Sinorhizobium meliloti], encoded by exoY (RB1069); located in inner membrane (sensu Gram-negative Bacteria)
2. GDP-α-D-mannose + α-D-galactosyl-diphosphoundecaprenol => alpha-D-Man-(1->3)-alpha-D-Gal-PP-Und + GDP + H+ (EC 2.4.1.379; RXN-21846)
   enzyme: GDP-Man:alpha-D-Gal-diphosphoundecaprenol alpha-1,3-mannosyltransferase, gene not recorded
3. GDP-α-D-mannose + alpha-D-Man-(1->3)-alpha-D-Gal-PP-Und => alpha-D-Man-(1->2)-alpha-D-Man-(1->3)-alpha-D-Gal-PP-Und + GDP + H+ (EC 2.4.1.380; RXN-21847)
   enzyme: GDP-Man:alpha-D-Man-(1,3)-alpha-D-Gal diphosphoundecaprenol 1,2-mannosyltransferase, gene not recorded
4. dTDP-β-L-rhamnose + alpha-D-Man-(1->2)-alpha-D-Man-(1->3)-alpha-D-Gal-PP-Und => alpha-L-Rha-(1->2)-alpha-D-Man-(1->2)-alpha-D-Man-(1->3)-alpha-D-Gal-PP-Und + dTDP + H+ (EC 2.4.1.381; RXN-21848)
   enzyme: dTDP-Rha:alpha-D-Man-(1,2)-alpha-D-Man-(1,3)-alpha-D-Gal-PP-Und 1,2-rhamnosyltransferase, gene not recorded
5. acetyl-CoA + alpha-L-Rha-(1->2)-alpha-D-Man-(1->2)-alpha-D-Man-(1->3)-alpha-D-Gal-PP-Und => coenzyme A + alpha-L-Rha2OAc-(1->2)-alpha-D-Man-(1->2)-alpha-D-Man-(1->3)-alpha-D-Gal-PP-Und (EC 2.3.1.303; RXN-21864)
   enzyme: alpha-L-Rha-(1,2)-alpha-D-Man-(1,2)-alpha-D-Man-(1,3)-alpha-D-Gal-PP-Und acetyltransferase, gene not recorded
6. CDP-α-abequose + alpha-L-Rha2OAc-(1->2)-alpha-D-Man-(1->2)-alpha-D-Man-(1->3)-alpha-D-Gal-PP-Und => CDP + alpha-Abe-(1->3)-2OAc-alpha-L-Rha-(1->2)-alpha-D-Man-(1->2)-alpha-D-Man-(1->3)-alpha-D-Gal-PP-Und + H+ (EC 2.4.1.382; RXN-21849)
   enzyme: CDP-Abe:2-OAc-alpha-L-Rha-(1,2)-alpha-D-Man-(1,2)-alpha-D-Man-(1,3)-alpha-D-Gal-PP-Und 1,3-abequosyltransferase, gene not recorded
7. alpha-Abe-(1->3)-2OAc-alpha-L-Rha-(1->2)-alpha-D-Man-(1->2)-alpha-D-Man-(1->3)-alpha-D-Gal-PP-Und + H+ [out] => alpha-Abe-(1->3)-2OAc-alpha-L-Rha-(1->2)-alpha-D-Man-(1->2)-alpha-D-Man-(1->3)-alpha-D-Gal-PP-Und [out] + H+ (TRANS-RXN-432)
   enzyme: Salmonella enterica O:8 antigen repeat unit flippase, gene not recorded
8. 2 alpha-Abe-(1->3)-2OAc-alpha-L-Rha-(1->2)-alpha-D-Man-(1->2)-alpha-D-Man-(1->3)-alpha-D-Gal-PP-Und => Salmonella enterica serotype O:8 O antigen + di-trans,octa-cis-undecaprenyl diphosphate + H+ (EC 2.4.99.-; RXN-22032)
   enzyme: Salmonella O:8 antigen polymerase, gene not recorded
   follows step 6

Genes (2): rfbP, exoY
